Relationships between pro-inflammatory cytokines and bone signaling pathways affecting osteoblastogenesis and osteoclastogenesis
Beneficial effects of Elaeagnus rhamnoides (L.) A. Nelson and its most abundant flavonoids on the main mechanisms related to diabetic bone disease. Roman Biro, et al. Pharm Biol. 2025 Jul 3;63(1). PMC12231332, F3

Relationships between pro-inflammatory cytokines and bone signaling pathways affecting osteoblastogenesis and osteoclastogenesis.Several signaling pathways mediate osteoblast differentiation, with the TGF-β, BMP, FGF, IGF-1, Wnt, and NF-κB pathways being among the most important (left). TGF-β and BMP signaling regulate osteoblast-specific gene expression through multiple SMAD proteins. FGF and IGF-1 can regulate osteoblast differentiation via downstream pathways such as PI3K-AKT and MAPK. Wnt binds to receptors, causing β-catenin to accumulate and translocate to the nucleus, where it causes transcription of target genes. Osteoblast differentiation is inhibited by NF-κB signaling with inhibition of SMAD protein activity. The signaling pathways ultimately lead to the regulation of important transcription factors such as RUNX 2, OSX and others, which are essential for the production of specific proteins and osteoblast differentiation. M-CSF, RANKL-RANK, and NF-κB are important molecules and signaling pathways in osteoclastogenesis (right). M-CSF-induced activation results in enhanced osteoclast precursor proliferation and survival through the MAPK and PI3K-AKT pathways. Binding of RANKL to RANK leads to the recruitment of TRAF6 proteins that transduce the signal to downstream targets such as NF-κB or MAPKs. RANKL also activates the PI3K-AKT pathway through TRAF6. In addition, RANKL signaling induces NFATc1, a major transcription factor for osteoclast terminal differentiation, which regulates several osteoclast-specific genes, including TRAP or CatK. Pro-inflammatory cytokines such as TNF-α, IL-1β, IL-6, and CRP are involved in the pathogenesis of chronic inflammation, a key feature of DM and associated complications (top). TNF-α and IL-1β act through several pathways including the activation of NF-κB and MAPKs. IL-6 signals via JAK–STAT pathway. CRP can interact with cell surface receptors and initiate various intracellular signaling cascades. The pro-inflammatory cytokines mentioned above interfere with signaling pathways of osteoblasts and osteoclasts, thereby influencing their development and functions. Additionally, they also up-regulate DKK-1 and SOST, which inhibit Wnt signaling pathway. IL-1β is able to inhibit OPG production. Flavonols, such as quercetin, isorhamnetin, and kaempferol, are able to inhibit the expression and levels of pro-inflammatory cytokines and reduce their negative impact. Blunt red arrows indicate an inhibitory effect, sharp green arrows designate a stimulatory effect. The most common signal transduction is indicated by gray arrows. Green arrows upwards mean increased - stimulated production of molecules, red arrows downwards mean reduced - inhibited production of molecules. AKT: protein kinase B; ALP: alkaline phosphatase; BMP: bone morphogenetic protein; CatK: cathepsin K; COL1A: collagen type I; CRP: C-reactive protein; DKK-1: dickkopf-related protein 1; FGF: fibroblast growth factor; IKKs: IκB kinases; IL-1β: interleukin 1β; IL-6: interleukin 6; JAK: janus kinase; M-CSF: macrophage colony-stimulating factor; MAPKs: mitogen-activated protein kinases; MMP-9: matrix metalloproteinase 9; NF-κB: nuclear factor kappa-B; NFATc1: nuclear factor of activated T-cells 1; OCN: osteocalcin; OPG: osteoprotegerin; OSX: osterix; PI3K: phosphoinositide 3-kinase; RANK: receptor activator of nuclear factor kappa β; RANKL: receptor activator of nuclear factor kappa β ligand; RUNX 2: RUNX family transcription factor 2; SOST: sclerostin; STAT: signal transducer and activator of transcription; TGF-β: transforming growth factor-β; TRAF6: TNF receptor-associated factor 6; TRAP: tartrate-resistant acid phosphatase. Created with BioRender.com

Automatic matches of the figure's words to Homo sapiens gene names (unchecked): SOST, IGF1, CTNNB1, SMAD4, IL1B, CRP, RUNX2, TRAF6, NFATC1, 100187907, MMP9
